Pathway figure: Model for KATP channel regulation by PIP2, MgADP, and phosphorylation
Paper: Regulation of Cloned Atp–Sensitive K Channels by Phosphorylation, Mgadp, and Phosphatidylinositol Bisphosphate (Pip2). Bernard Ribalet, et al. J Gen Physiol. 2000 Sep 1;116(3):391-410. PMC2233681, F11

Caption: Model for KATP channel regulation by PIP2, MgADP, and phosphorylation. In this model, channels are formed by Kir6.2 and SUR1 subunits, which have regulatory sites for PIP2 and MgADP, respectively. (A) States 1 and 2 represent two physiological states in intact cells, which differ by their PIP2regulatory site occupancy. The distribution between these two states is determined by the cellular level of PIP2. The other four states result from rundown that occurs via alternate pathways (A–C) after patch excision. States 1–3 have similar high P o and occupancy of one or both regulatory sites causes maximum channel activation (high P o). Only State 4, which has both regulatory sites free, exhibits a low P o. The low P o of State 4 accounts, at least in part, for its high ATP sensitivity, and the high P o in the other states accounts for their low ATP sensitivity (see text for explanation). After dissociation of MgADP (pathway A), the transition from State 1 to State 3 has little effect on channel activity, since both states have similar P o, only transition from State 2 to 4 leads to fast rundown. Transition from State 1 to 3 and 4 leads to slow rundown due to loss of PIP2 (pathway C). In this case, the loss of PIP2 (State 3 to 4) is much slower than the loss of MgADP (State 1 to 3) and is, therefore, the rate-limiting step. Another form of rundown occurs as a result of dephosphorylation (pathway B). Dephosphorylation induces loss of MgADP-dependent reactivation of ATP-inhibited channels and is taken as evidence for functional uncoupling of SUR1 and Kir6.2. In the model, this is represented by the transitions from State 3 to 5 and from State 4 to 6. The effect of dephosphorylation-induced uncoupling on P o and ATP sensitivity may be only apparent in the absence of PIP2-dependent regulation (transitions from State 2 to 4 to 6) and have minor effects when PIP2 regulates channel activity (transitions from State 1 to 3 to 5). Dephosphorylation may also have a long-term effect and cause deactivation of a PIP2regulatory site, facilitating the component of slow rundown related to loss of PIP2 (pathway C). Lastly, not shown in this scheme, further rundown of States 5 and 6 leads to complete and irreversible channel closure, possibly after extensive Kir6.2 dephosphorylation. (B) In addition to decreasing the sensitivity to ATP by increasing P o, PIP2 may affect directly the binding of ATP to Kir6.2. This dramatic effect (sensitivity to ATP as low as 5 mM) occurs after prolonged exposure to PIP2 and is independent of the rundown state of the channel. Under physiological conditions, such a decrease in binding affinity may be restricted to States 2–5, so that KATP channels remain sensitive to adenine nucleotides.
